Complex: Matrilin-1 complex
Organism: Bos taurus
Complex Portal accession: CPX-4521
Also called: Matrilin-1 homotrimer; Cartilage matrix protein complex
Assembly: Homotrimer

A cartilage extracellular matrix complex that mediates interactions between major components of the extracellular matrix such as collagens and proteoglycans and contributes to their fibrillar network.

Properties: The structure of all matrilins is conserved: one or two von Willebrand factor A-like domains are interspersed by a variable number of epidermal growth factor-like calcium-binding domains and a small, C-terminal coiled-coil alpha-helical domain that facilitates oligomerisation. Matrilin-1 mainly assembles as trimers but may also form tetramers. It also combines with Matrilin-3 forming heterotrimers, -tetramers and -oligomers (CPX-4523).

Gene Ontology: matrilin complex (GO:0120216); calcium ion binding (GO:0005509); extracellular matrix structural constituent (GO:0005201); extracellular matrix organization (GO:0030198); extracellular matrix (GO:0031012)

Components:
- MATN1 (Matrilin-1, UniProt E1BMV3), 3 copies

Evidence: biological system reconstruction evidence based on inference from background scientific knowledge used in manual assertion (ECO:0005547)
References: PMID 15075323, PMID 10367731, PMID 9699631, PMID 29310791, PMID 10660556, PMID 9651330, PMID 10397755, PMID 1600245